A KEGG ortholog group

Functional classification
  KEGG Orthology (KO) > Brite Hierarchies > Protein families: metabolism > Peptidases and inhibitors
  Peptidases and inhibitors > Serine peptidases > Family S1: chymotrypsin family

The ortholog described above: transmembrane protease serine 8
KEGG ortholog K09639
Symbol: TMPRSS8
EC: 3.4.21.-

Genes in model organisms
  Mus musculus (house mouse): Prss30
  Rattus norvegicus (rat): Prss30

References
  Shaw-Smith CJ et al. Characterisation of a novel murine intestinal serine protease, DISP. Biochim Biophys Acta 1490:131-6 (2000) doi:10.1016/S0167-4781(99)00226-2
